Pentalenolactone F (cpd31080) in ModelSEED biochemistry

formula C15H17O5, charge -1, mass 278.1154; SMILES CC1(C)C[C@H]2C=C(C(=O)[O-])[C@@H]3COC(=O)[C@]4(CO4)[C@]23C1; InChIKey UUDKOVSZNMZKND-BDAURDKOSA-M

KEGG C20397

Formed in:
- O2 + 2-Oxoglutarate + Pentalenolactone E => CO2 + Succinate + Pentalenolactone F (rxn40035)
- 2 O2 + 2 2-Oxoglutarate + Pentalenolactone D => H2O + 2 CO2 + 2 Succinate + Pentalenolactone F (rxn40036)
Consumed in:
- O2 + 2 H+ + 2 Reducedferredoxin + Pentalenolactone F <=> 2 H2O + 2 Oxidizedferredoxin + Pentalenolactone (rxn40051, EC 1.14.19.8)